Data on one enzyme class from the literature (BRENDA)
Reaction: dTDP-beta-L-mycarose + erythronolide B = dTDP + 3-alpha-L-mycarosylerythronolide B

Natural substrates and products:
- dTDP-beta-L-mycarose + erythronolide B -> dTDP + 3-alpha-L-mycarosylerythronolide B; Saccharopolyspora erythraea [Summers 1997, Basnet 2008]
- dTDP-beta-L-mycarose + erythronolide B <=> dTDP + 3-beta-L-mycarosylerythronolide B (the enzyme is involved in the erythromycin biosynthetic pathway); Saccharopolyspora erythraea [Zhang 2007]

Substrates and products:
- EryBV tolerates C5/C6 aglycon modifications and a small set of additional TDP-beta-L-sugars; Saccharopolyspora erythraea [Zhang 2007]
- dTDP-beta-L-mycarose + erythronolide B -> dTDP + 3-alpha-L-mycarosylerythronolide B; Streptomyces venezuelae [Wu 2016]
- dTDP-beta-L-mycarose + erythronolide B <=> dTDP + 3-beta-L-mycarosylerythronolide B; Saccharopolyspora erythraea [Zhang 2007]

Activators (+):
- no requirement for an auxiliary activator protein; Saccharopolyspora erythraea [Zhang 2007]

Function:
- malfunction (deletion of eryBV gene results in the accumulation of 5-O-desosaminyl erythronolide B); Saccharopolyspora erythraea [Basnet 2008]
- physiological function (coexpression of glycosyltransferase DesVII and its auxiliary partner DesVIII in a Saccharopolyspora erythraea EryBV deletion mutant leads to an increased erythromycin A yield by 15% in comparison to Saccharopolyspora erythraea wild-type. DesVII/DesVIII replaced EryCIII to upload D-desosamine to C5 position of 3-O-mycarosyl erythronolide B and also in vivo attache L-mycarose, not D-desosamine to C3 position of erythronolide B with a higher activity than EryBV. Expression of DesVII in EryCIII and EryBV-CIII mutant strains partially restores the erythromycin A production, however, no erythromycin A is detected while DesVII is expressed in the EryBV mutant strain); Streptomyces venezuelae [Wu 2016]
- physiological function (the enzyme is involved in the erythromycin biosynthetic pathway); Saccharopolyspora erythraea [Zhang 2007]

Subunits:
- x * 45500, calculated from amino acid sequence; Saccharopolyspora erythraea [Summers 1997]

Molecular weight:
- 45500 Da (x * 45500, calculated from amino acid sequence); Saccharopolyspora erythraea [Summers 1997]

Storage:
- -80°C, stable for more than three months; Saccharopolyspora erythraea [Zhang 2007]

Cloning:
- expressed in Streptomyces lividans; Saccharopolyspora erythraea [Zhang 2007]

Enzyme: EC 2.4.1.328: erythronolide mycarosyltransferase.
Class: Transferases > Glycosyltransferases > Hexosyltransferases
Synonyms: DesVII, dTDP-D-mycarose glycosyltransferase, EryBV, mycarosyl transferase
BRENDA pathways: macrolide antibiotic biosynthesis
KEGG pathways: Biosynthesis of 12-, 14- and 16-membered macrolides; Biosynthesis of secondary metabolites
MetaCyc pathways: erythromycin D biosynthesis
Protein:
- Saccharopolyspora erythraea [Summers 1997, Zhang 2007, Basnet 2008]
- desVII (Q9ZGH7) (enzyme catalyzes reaction of EC 2.4.1.277); Streptomyces venezuelae [Wu 2016]
Names used:
- DesVII; Streptomyces venezuelae [Wu 2016]
- dTDP-D-mycarose glycosyltransferase; Saccharopolyspora erythraea [Zhang 2007]
- EryBV; Saccharopolyspora erythraea [Summers 1997, Zhang 2007, Basnet 2008]
- mycarosyl transferase; Saccharopolyspora erythraea [Summers 1997]

References:
[Summers 1997] Summers, R.G.; Donadio, S.; Staver, M.J.; Wendt-Pienkowski, E.; Hutchinson, C.R., Katz, L. Sequencing and mutagenesis of genes from the erythromycin biosynthetic gene cluster of Saccharopolyspora erythraea that are involved in L-mycarose and D-desosamine production (1997), Microbiology, 143, 3251-3262.
[Zhang 2007] Zhang, C.; Fu, Q.; Albermann, C.; Li, L.; Thorson, J.S. The in vitro characterization of the erythronolide mycarosyltransferase EryBV and its utility in macrolide diversification (2007), Chembiochem, 8, 385-390.
[Basnet 2008] Basnet, D.B.; Park, J.W.; Yoon, Y.J. Combinatorial biosynthesis of 5-O-desosaminyl erythronolide A as a potent precursor of ketolide antibiotics (2008), J. Biotechnol., 135, 92-96.
[Wu 2016] Wu, H.; Li, W.; Xin, C.; Zhang, C.; Wang, Y.; Ren, S.; Ren, M.; Zhao, W.; Yuan, L.; Xu, Z.; Yuan, H.; Geng, M.; Zhang, L.; Weaver, D.T.; Zhang, B. In vivo investigation to the macrolide-glycosylating enzyme pair DesVII/DesVIII in Saccharopolyspora erythraea (2016), Appl. Microbiol. Biotechnol., 100, 2257-2266.